Relations between molecules in a Homo sapiens pathway from KEGG.
These relations were computed from reaction records, so a cited paper may support only one of the underlying steps.

AGK catalyses a step that precedes the step catalysed by GPAT3, MGLL, PNLIPRP2.
AKR1A1 catalyses a step that precedes the step catalysed by ALDH3A2 [PMID 11003211, 12616643, 14576493, 19382904, 19382905]; GK2, GLA, MGLL.
AKR1B1 catalyses a step that precedes the step catalysed by ALDH3A2, GK2, GLA, MGLL.
ALDH3A2 catalyses a step that precedes the step catalysed by AKR1A1, AKR1B1.
GK2 catalyses a step that precedes the step catalysed by AKR1A1, AKR1B1, GLA, GPAT3, MGLL.
GLA catalyses a step that precedes the step catalysed by AKR1A1, AKR1B1, GK2, MGLL.
GPAT3 catalyses a step that precedes the step catalysed by AGK, GK2.
LPL catalyses a step that precedes the step catalysed by AKR1A1, AKR1B1, ALDH3A2, GK2, GLA, PLPP3, PNLIPRP2; MGLL [PMID 1969408, 9495531].
MGLL catalyses a step that precedes the step catalysed by AGK, AKR1A1, AKR1B1, ALDH3A2, GLA, MOGAT3, PNLIPRP2; GK2 [PMID 1249056, 3955067, 7295321, 9495531, 11470505, 15272052 and 6 more].
MOGAT3 catalyses a step that precedes the step catalysed by ALDH3A2, LPL, MGLL, PLPP3, PNLIPRP2.
PLPP3 catalyses a step that precedes the step catalysed by MOGAT3, PNLIPRP2.
PNLIPRP2 catalyses a step that precedes the step catalysed by AGK, ALDH3A2, LPL, MGLL, MOGAT3, PLPP3.
Lactaldehyde is consumed under control of AKR1B1.
Glycerate is consumed under control of ALDH3A2.
coenzyme A is consumed under control of GPAT3.
sn-glycerol 3-phosphate is consumed under control of GK2, GPAT3.
dihydroxyacetone is consumed under control of TKFC [PMID 4688871].
dihydroxyacetone phosphate is consumed under control of TKFC.
phosphatidic acid is consumed under control of PLPP3.
1-acyl-sn-glycerol 3-phosphate is consumed under control of AGK; GPAT3 [PMID 9212163, 9461603, 15367102, 16495223, 16620771, 16704971 and 5 more].
D-glyceraldehyde is consumed under control of AKR1A1, AKR1B1, ALDH3A2.
glycerol is consumed under control of AKR1A1, AKR1B1, MGLL; GK2 [PMID 7987308, 15845384].
1,2-diacyl-sn-glycerol is consumed under control of MOGAT3, PLPP3, PNLIPRP2.
triglyceride is consumed under control of LPL [PMID 1969408]; MOGAT3; PNLIPRP2 [PMID 1379598, 1783385, 2066663, 2318975, 2753032, 3304425 and 8 more].
acyl-CoA is consumed under control of GPAT3 [PMID 9212163, 9461603, 15367102, 16495223, 16620771, 16704971 and 5 more].
3-[alpha-D-galactosyl-(1->6)-beta-D-galactosyl]-1,2-diacyl-sn-glycerol is consumed under control of GLA.
fatty acid is consumed under control of MGLL, MOGAT3, PNLIPRP2.
1-monoglyceride is consumed under control of AGK, MGLL, PNLIPRP2.
Lactaldehyde is used to produce propane-1,2-diol.
Glycerate is used to produce D-glyceraldehyde.
coenzyme A is used to produce acyl-CoA, sn-glycerol 3-phosphate.
sn-glycerol 3-phosphate is used to produce 1-acyl-sn-glycerol 3-phosphate, ATP, coenzyme A, glycerol.
dihydroxyacetone is used to produce dihydroxyacetone phosphate.
dihydroxyacetone phosphate is used to produce ATP, dihydroxyacetone.
phosphatidic acid is used to produce 1,2-diacyl-sn-glycerol, ATP.
1-acyl-sn-glycerol 3-phosphate is used to produce 1-monoglyceride, ATP, acyl-CoA, sn-glycerol 3-phosphate.
D-glyceraldehyde is used to produce Glycerate; glycerol [PMID 6753936, 6815419, 8916913, 9693960, 11716357].
glycerol is used to produce 1-monoglyceride, sn-glycerol 3-phosphate; D-glyceraldehyde [PMID 6753936, 6815419, 8916913, 9693960, 11716357].
1,2-diacyl-sn-glycerol is used to produce 1-monoglyceride, phosphatidic acid; triglyceride [PMID 9756920, 11481335, 11672446, 14521909, 15364929, 15671038]; fatty acid [PMID 10348910, 19126434].
triglyceride is used to produce glycerol; 1,2-diacyl-sn-glycerol [PMID 7240206, 12810703, 15364929, 17603008, 20034933, 21068004]; fatty acid [PMID 1301939, 8485124, 15284087].
acyl-CoA is used to produce coenzyme A; 1-acyl-sn-glycerol 3-phosphate [PMID 17170135, 18238778, 18718904, 19336658].
3-[alpha-D-galactosyl-(1->6)-beta-D-galactosyl]-1,2-diacyl-sn-glycerol is used to produce 1,2-diacyl-3-beta-D-galactosyl-sn-glycerol, D-Galactose.
fatty acid is used to produce 1,2-diacyl-sn-glycerol, 1-monoglyceride, triglyceride.
1-monoglyceride is used to produce 1,2-diacyl-sn-glycerol, 1-acyl-sn-glycerol 3-phosphate, fatty acid, glycerol.
AGK controls production of 1-acyl-sn-glycerol 3-phosphate, 1-monoglyceride.
AKR1A1 controls production of D-glyceraldehyde, glycerol.
AKR1B1 controls production of D-glyceraldehyde, glycerol, propane-1,2-diol.
ALDH3A2 controls production of D-glyceraldehyde, Glycerate.
GK2 controls production of glycerol, sn-glycerol 3-phosphate.
GLA controls production of 1,2-diacyl-3-beta-D-galactosyl-sn-glycerol, D-Galactose.
GPAT3 controls production of 1-acyl-sn-glycerol 3-phosphate, acyl-CoA, coenzyme A, sn-glycerol 3-phosphate.
LPL controls production of 1,2-diacyl-sn-glycerol, fatty acid, glycerol.
MGLL controls production of glycerol [PMID 1249056, 3955067, 7295321, 9495531, 11470505, 15272052 and 5 more]; fatty acid [PMID 15272052, 18452279, 19957260, 19962385]; 1-monoglyceride.
MOGAT3 controls production of 1,2-diacyl-sn-glycerol [PMID 12618427, 12824082, 14970677, 25838202]; fatty acid, triglyceride.
PLPP3 controls production of 1,2-diacyl-sn-glycerol, phosphatidic acid.
PNLIPRP2 controls production of 1,2-diacyl-sn-glycerol, 1-monoglyceride, fatty acid, triglyceride.
TKFC controls production of dihydroxyacetone, dihydroxyacetone phosphate.
Each of coenzyme A, ADP reacts with 1-acyl-sn-glycerol 3-phosphate.
sn-glycerol 3-phosphate reacts with ADP, acyl-CoA.
Each of dihydroxyacetone phosphate, phosphatidic acid reacts with ADP.
glycerol reacts with fatty acid.
1,2-diacyl-sn-glycerol reacts with fatty acid, phosphoric acid.
fatty acid reacts with 1-monoglyceride.

Genes (13): AGK, AKR1A1, AKR1B1, ALDH3A2, GK2, GLA, GPAT3, LPL, MGLL, MOGAT3, PLPP3, PNLIPRP2, TKFC
Small molecules (22): 1,2-diacyl-3-beta-D-galactosyl-sn-glycerol; 1,2-diacyl-sn-glycerol; 1-acyl-sn-glycerol 3-phosphate; 1-monoglyceride; 3-[alpha-D-galactosyl-(1->6)-beta-D-galactosyl]-1,2-diacyl-sn-glycerol; ADP; ATP; D-Galactose; D-glyceraldehyde; Glycerate; Lactaldehyde; acyl-CoA; coenzyme A; dihydroxyacetone; dihydroxyacetone phosphate; fatty acid; glycerol; phosphatidic acid; phosphoric acid; propane-1,2-diol; sn-glycerol 3-phosphate; triglyceride

Pathway: Glycerolipid metabolism
Linked maps: Fatty acid degradation; Glycerophospholipid metabolism